Reaction: Mannose inositol phosphorylceramide ceramide 1 24C (yeast specific) + 100 H2O = 100 Ceramide 1 Sphinganinen C240 + 100 mannosylinositol-1-phosphate
Not balanced or not checked.

The same reaction in each source database:
- BiGG: H+ + Ceramide 1  Sphinganinen C240  C42H85NO3 + Mannose 1D myo Inositol 1 phosphate C12H21O14P1 = H2O H2O + 0.01 Mannose inositol phosphorylceramide  ceramide 1  24C   yeast specific C5400H10500N100O1600P100

Names: Mannose inositol phosphorylceramide ceramide 1 24C phospholipase C

Source identifiers: BiGG MIPC124PLC_SC
MetaNetX MNXR143225
